Equation: O-phospho-L-seryl-[myosin light chain] + H2O = L-seryl-[myosin light chain] + phosphate
Left side:
- O-phospho-L-seryl-[myosin light chain]: GENERIC:13685; reactive part O-phospho-L-serine residue (CHEBI:83421)
- H2O [water]: CHEBI:15377; formula H2O, charge 0; SMILES O
Right side:
- L-seryl-[myosin light chain]: GENERIC:13684; reactive part L-serine residue (CHEBI:29999)
- phosphate [hydrogenphosphate]: CHEBI:43474; formula HO4P, charge -2; SMILES O=P([O-])([O-])O
Reaction SMILES (left to right): *N[C@@H](COP(=O)([O-])[O-])C(*)=O.[H]O[H]>>*N[C@@H](CO)C(*)=O.O=P([O-])([O-])O
Status: approved, chemically balanced.
Specific form of: O-phospho-L-seryl-[protein] + H2O = L-seryl-[protein] + phosphate (RHEA:20629)

Enzymes curated in Swiss-Prot (9 proteins, 9 organisms):
- Gallus gallus (Chicken): PPP1CB (P62207; experimental; PMID:1336455)
- Oryctolagus cuniculus (Rabbit): PPP1CB (P62143; experimental; PMID:1336456)
- Bos taurus (Bovine): PPP1CB (Q3SWW9)
- Canis lupus familiaris (Dog) (Canis familiaris): PPP1CB (Q8MJ47)
- Homo sapiens (Human): PPP1CB (P62140)
- Mus musculus (Mouse): Ppp1cb (P62141)
- Pongo abelii (Sumatran orangutan) (Pongo pygmaeus abelii): PPP1CB (Q5R740)
- Rattus norvegicus (Rat): Ppp1cb (P62142)
- Sus scrofa (Pig): PPP1CB (P61292)

Literature: PMID:1336456, PMID:6304072, PMID:1336455

Enzyme classification: EC 3.1.3.53, [myosin-light-chain] phosphatase
Gene Ontology function: GO:0004722 protein serine/threonine phosphatase activity
Cross-references: MetaCyc MYOSIN-LIGHT-CHAIN-PHOSPHATASE-RXN; KEGG R03151
Rhea entry RHEA:12849.
